Networks related to immune modulation and inflammatory response
Histological Chorioamnionitis Induces Differential Gene Expression in Human Cord Blood Mononuclear Leukocytes from Term Neonates. Suhita Gayen nee’ Betal, et al. Sci Rep. 2019;9:5862. PMC6458165, F1

Ingenuity pathway analysis networks related to immune modulation and inflammatory response are presented in this figure (A–D). Pathway analysis was performed using Ingenuity Pathway Analysis (IPA) software (QIAGEN Inc., https://www.qiagenbioinformatics.com/products/ingenuitypathway-analysis) by loading 366 probe sets that were differentially expressed with HCA.

Automatic matches of the figure's words to Homo sapiens gene names (unchecked): PTPRE, NFKBID, ACR, TNFRSF10B, CTSE, ADD2, OSM, PROM1, DUSP2, PTEN, AMPD2
Automatic matches of the figure's words to Mus musculus gene names (unchecked): Ptpre, Il1, Nfkbid, Acr, Tnfrsf10b, Ctse, Add2, Saa, ras, Osm, Prom1, Dusp2, Pten, pk, Ampd2
